Pathway figure: Photoluminescence Properties of Lignin With a Genetically Introduced Luminophore in a Transgenic Hybrid Aspen That Overproduces Feruloyl‐CoA 6′‐Hydroxylase
Paper: Photoluminescence Properties of Lignin With a Genetically Introduced Luminophore in a Transgenic Hybrid Aspen That Overproduces Feruloyl‐CoA 6′‐Hydroxylase. Masatsugu Takada, et al. Plant Biotechnol J. 2026 Feb;24(2). PMC12906806, F1

Caption: Monolignol biosynthesis pathway and the conversion of feruroyl‐CoA into scopoletin catalysed by F6′H1
